an 8-methylnonanoyl-[acyl-carrier protein] (cpd48552) in ModelSEED biochemistry

formula C24H44N3O9PR2S, charge 0; SMILES *[NH2+][C@@H](COP(=O)([O-])OCC(C)(C)[C@@H](O)C(=O)NCCC(=O)NCCSC(=O)CCCCCCC(C)C)C(*)=O

MetaCyc 8-Methylnonanoyl-ACPs

Consumed in:
- NAD + an 8-methylnonanoyl-[acyl-carrier protein] <=> NADH + H+ + a (2E)-8-methylnon-2-enoyl-[acp] (rxn57673)
- NADP + an 8-methylnonanoyl-[acyl-carrier protein] <=> NADPH + H+ + a (2E)-8-methylnon-2-enoyl-[acp] (rxn57956)
- Malonyl-acyl-carrierprotein- + an 8-methylnonanoyl-[acyl-carrier protein] <=> CO2 + ACP + a 1o-methyl-3-oxoundecanoyl-[acp] (rxn58239)